Bone morphogenetic protein signaling in nephron progenitor cells
Bone morphogenetic protein signaling in nephron progenitor cells. Leif Oxburgh, et al. Pediatr Nephrol. ;29(4):531-536. PMC3944211, F1

BMP signaling is initiated by ligand binding to membrane associated type I (ALK3/6) and type II (BMPRII) receptors. Signaling is transduced through SMAD and MAPK pathways, which provoke distinct transcriptional responses.

Candidate Homo sapiens genes, from OCR of the figure and alias matching: XIAP, TAB1, ATF2, JUN, FOS
